A drug

## Properties
  Formula: C30H30FN7O2
  Exact mass: 539.2445
  Mol weight: 539.60

## Efficacy
  Autoimmune disease treatment, Bruton's tyrosine kinase inhibitor

## Targets
  BTK

## Pathways of the targets
  B cell receptor signaling pathway (hsa04662)
  Fc epsilon RI signaling pathway (hsa04664)

## Class
  Antineoplastic
  DG01918  Tyrosine kinase inhibitor
  DG02022  BTK inhibitor

The drug described above: Atuzabrutinib (USAN/INN)
KEGG drug D12489

## Classification
  Drug groups > Antineoplastic > DG01918  Tyrosine kinase inhibitor > DG02022  BTK inhibitor
  Target-based classification of drugs > Protein kinases > Non-receptor tyrosine kinases > TEC family > BTK

## Comment
  Topical treatment of immune-mediated dermatological diseases (i.e. atopic dermatitis)

## Cross-references
  CAS: 1581714-49-9
  PubChem: 497620902
